# CD80
Organism: Homo sapiens
Identifier: P33681
Protein name: T-lymphocyte activation antigen CD80

Regulation collected from pathway and interaction resources:
CD274 (Programmed cell death 1 ligand 1) activates CD80 [Baccin2019, CellPhoneDB, CellTalkDB, HINT, ICELLNET, IntAct, KEGG, LRdb, Lit-BM-17, Wojtowicz2020, connectomeDB2020; PMID 24819296, 17629517, 18585785, 20587542, 21982860, 23417675, 35379805, 26927206, 31000591]
CD28 (T-cell-specific surface glycoprotein CD28) activates CD80 [BioGRID, CellPhoneDB, DIP, HINT, HPRD, KEGG, Lit-BM-17, NetPath, SPIKE, Wang, Wojtowicz2020, connectomeDB2020; PMID 1847722, 2164219, 7964482, 15610849, 21982860, 7545666, 21487479, 17953528]
CTLA4 (Cytotoxic T-lymphocyte protein 4) acts on CD80 [BioGRID, CellPhoneDB, HINT, HPRD, InnateDB, IntAct, Lit-BM-17, NetPath, SPIKE, Wang, Wojtowicz2020; PMID 11279502, 15610849, 20587542, 21982860, 7545666, 21422170, 11279501, 17145710]
ZPBP2 (Zona pellucida-binding protein 2) acts on CD80 [Cellinker, Wojtowicz2020; PMID 32822567]
Signalling regulators without a cited paper, each inhibits CD80: B2M, BCL6, CCL22, CD247, CD3D, CD3E, CD40LG, CD8A, CD8B, HLA-A [Wang]
Signalling regulators without a cited paper, each activates CD80: BCR, CD4, HLA-DRA, HLA-DRB1 [Wang]; IRF3 [SPIKE, Wang]
NFKB1 complex induces transcription of CD80 [ExTRI, GEREDB, SIGNOR, TRRUST; PMID 11359799, 12649745, 12860928, 17442929, 8642282]
NFKB1+NFKB2 complex induces transcription of CD80 [ExTRI, GEREDB, SIGNOR, TRRUST; PMID 11359799, 12649745, 12860928, 17442929, 8642282]
NFKB1+REL complex induces transcription of CD80 [ExTRI, GEREDB, SIGNOR, TRRUST; PMID 11359799, 12649745, 12860928, 17442929, 8642282]
NFKB1+RELA complex induces transcription of CD80 [ExTRI, GEREDB, SIGNOR, TRRUST; PMID 11359799, 12649745, 12860928, 17442929, 8642282]
NFKB1+RELB complex induces transcription of CD80 [ExTRI, GEREDB, SIGNOR, TRRUST; PMID 11359799, 12649745, 12860928, 17442929, 8642282]
NFKB2 complex induces transcription of CD80 [ExTRI, GEREDB, SIGNOR, TRRUST; PMID 11359799, 12649745, 12860928, 17442929, 8642282]
NFKB2+REL complex induces transcription of CD80 [ExTRI, GEREDB, SIGNOR, TRRUST; PMID 11359799, 12649745, 12860928, 17442929, 8642282]
NFKB2+RELA complex induces transcription of CD80 [ExTRI, GEREDB, SIGNOR, TRRUST; PMID 11359799, 12649745, 12860928, 17442929, 8642282]
NFKB2+RELB complex induces transcription of CD80 [ExTRI, GEREDB, SIGNOR, TRRUST; PMID 11359799, 12649745, 12860928, 17442929, 8642282]
REL complex induces transcription of CD80 [ExTRI, GEREDB, SIGNOR, TRRUST; PMID 11359799, 12649745, 12860928, 17442929, 8642282]
RELA complex induces transcription of CD80 [ExTRI, GEREDB, SIGNOR, TRRUST; PMID 11359799, 12649745, 12860928, 17442929, 8642282]
RELA+RELB complex induces transcription of CD80 [ExTRI, GEREDB, SIGNOR, TRRUST; PMID 11359799, 12649745, 12860928, 17442929, 8642282]
RELB complex induces transcription of CD80 [ExTRI, GEREDB, SIGNOR, TRRUST; PMID 11359799, 12649745, 12860928, 17442929, 8642282]
REL+RELA complex induces transcription of CD80 [ExTRI, GEREDB, SIGNOR, TRRUST; PMID 11359799, 12649745, 12860928, 17442929, 8642282]
REL+RELB complex induces transcription of CD80 [ExTRI, GEREDB, SIGNOR, TRRUST; PMID 11359799, 12649745, 12860928, 17442929, 8642282]
NFKB1 (Nuclear factor NF-kappa-B p105 subunit) induces transcription of CD80 [ENCODE-proximal, RegNetwork, SIGNOR, TRED, TRRUST, DoRothEA confidence A; PMID 11359799, 12860928]
RELA (Transcription factor p65) induces transcription of CD80 [SIGNOR, TRRUST, DoRothEA confidence D; PMID 11359799, 12860928]
BCL6 (B-cell lymphoma 6 protein) represses transcription of CD80 [ExTRI, SIGNOR, TRRUST, DoRothEA confidence D; PMID 12860928]
CTCF (Transcriptional repressor CTCF) induces transcription of CD80 [DoRothEA-A, ENCODE-distal, ORegAnno, PAZAR, DoRothEA confidence A; PMID 22951020]
E2F4 (Transcription factor E2F4) regulates transcription of CD80 [HTRIdb; PMID 17531812]
FOXP3 (Forkhead box protein P3) regulates transcription of CD80 [HTRIdb; PMID 20554955]
IRF7 (Interferon regulatory factor 7) induces transcription of CD80 [ExTRI, NTNU.Curated, TRRUST, DoRothEA confidence D; PMID 16237059]
TRERF1 (Transcriptional-regulating factor 1) represses transcription of CD80 [TRRUST, DoRothEA confidence D; PMID 18652845]
hsa-miR-146;hsa-miR-146a targets the mRNA of CD80 [miRTarBase; PMID 26505653]
Small molecules without a cited paper, each acts on CD80: 3005573 [CancerDrugsDB]
Binding partners, no direction known: CD80 [HINT, HPRD; PMID 11279502, 35379805]; IRF3 [KEGG]

Intercellular roles and location: adhesion, cell adhesion, cell surface, cell surface ligand, extracellular, intracellular, ligand, plasma membrane, plasma membrane transmembrane, receptor, transmembrane, transmembrane predicted
NetPath pathways: T Cell Receptor (TCR)